Pathway figure: Low-Salt Diet Regulates the Metabolic and Signal Transduction Genomic Fabrics, and Remodels the Cardiac Normal and Chronic Pathological Pathways
Paper: Low-Salt Diet Regulates the Metabolic and Signal Transduction Genomic Fabrics, and Remodels the Cardiac Normal and Chronic Pathological Pathways. Dumitru A. Iacobas, et al. Curr Issues Mol Biol. 2024 Mar;46(3). PMC10969083, F7
Candidate Homo sapiens genes, from OCR of the figure and alias matching: CPT2, PDK4, PDK2, PDK3, PPIF, VDAC2, NDUFB6, NDUFS2, COXFA4, NDUFS3, NDUFB7, NDUFA11, NDUFB8, NDUFA5, NDUFB11, NDUFS4, NDUFB2, NDUFS5, NDUFB9, NDUFA6, NDUFA7, NDUFA13, NDUFS6, NDUFB3, NDUFC1, NDUFA8, NDUFS7, NDUFA2, NDUFB4, NDUFC2, NDUFS8, NDUFS1, NDUFB5, NDUFA3, NDUFA9, SDHA, SDHB, SDHD, COX7B, COX6B1, COX5B, COX6B2, COX7C, COX6A2, MT-ATP8, ATP5PB, PDHB, MPC1, MPC2

Caption: Regulated mitochondrial genes included in the diabetic cardiomyopathy KEGG-constructed pathway [53]
